# Rap1gap (Rap1 GTPase-activating protein)

Organism: Rattus norvegicus
Source: PhosphoSitePlus regulatory sites

Modified sites with a known effect (2):
- S472 phosphorylation: VIRSRSQsMDAMGLS | process: cytoskeletal reorganization | note: controls dendritic spine morphology | PMID 19218462
- S530 phosphorylation: PFGSRRSsAIGIENI | process: cytoskeletal reorganization | note: controls dendritic spine morphology | PMID 19218462

Protein type: GAP; GAP, Ras; Motility/polarity/chemotaxis
UniProt: XP_233609
